cyclin-dependent kinase inhibitor 2B
KEGG ortholog K04685
Symbol: CDKN2B, P15, INK4B

Pathways
- FoxO signaling pathway (map04068)
- Cell cycle (map04110)
- Cellular senescence (map04218)
- TGF-beta signaling pathway (map04350)
- Cushing syndrome (map04934)
- Human T-cell leukemia virus 1 infection (map05166)
- Pathways in cancer (map05200)
- Viral carcinogenesis (map05203)
- Small cell lung cancer (map05222)
- Gastric cancer (map05226)

Diseases
- Malignant pleural mesothelioma (H00015)
- Osteosarcoma (H00036)
- Mycosis fungoides (H01463)
- Meningioma (H01556)
- Diffuse large B-cell lymphoma, not otherwise specified (H02434)

Genes in model organisms
- Homo sapiens (human): CDKN2B
- Mus musculus (house mouse): Cdkn2b
- Rattus norvegicus (rat): Cdkn2b

Cross-references
- GO: 0004861

References
- Canepa ET et al. INK4 proteins, a family of mammalian CDK inhibitors with novel biological functions. IUBMB Life 59:419-26 (2007) doi:10.1080/15216540701488358
- Hannon GJ and Beach D. p15INK4B is a potential effector of TGF-beta-induced cell cycle arrest. Nature 371:257-61 (1994) PMID:8078588
